2-carboxy-L-lyxonolactone + H2O = 2-carboxy-L-lyxonate + H(+)
Rhea reaction RHEA:70335

Left side:
- 2-carboxy-L-lyxonolactone: CHEBI:189412; formula C6H7O7, charge -1; SMILES O=C([O-])C1(O)C(=O)O[C@@H](CO)[C@H]1O
- H2O [water]: CHEBI:15377; formula H2O, charge 0; SMILES O
Right side:
- 2-carboxy-L-lyxonate: CHEBI:149765; formula C6H8O8, charge -2; SMILES O=C([O-])C(O)(C(=O)[O-])[C@H](O)[C@@H](O)CO
- H(+) [hydron]: CHEBI:15378; formula H, charge 1; SMILES [H+]
Reaction SMILES (left to right): O=C([O-])C1(O)C(=O)O[C@@H](CO)[C@H]1O.[H]O[H]>>O=C([O-])C(O)(C(=O)[O-])[C@H](O)[C@@H](O)CO.[H+]
Status: approved, chemically balanced.
Cross-references: MetaCyc RXN-12871

Enzymes curated in Swiss-Prot (1 proteins, 1 organisms):
- Cupriavidus necator (strain ATCC 17699 / DSM 428 / KCTC 22496 / NCIMB 10442 / H16 / Stanier 337) (Ralstonia eutropha): clxL, 2-carboxy-L-lyxonolactonase (Q0K1W5; physiological direction left-to-right; experimental; PMID:31917558)

Literature: PMID:31917558
